STAT3 activation pathway
The role of interleukin-6-STAT3 signalling in glioblastoma. Alice J. West, et al. Oncol Lett. 2018 Oct;16(4):4095-4104. PMC6144698, F1

STAT3 activation pathway. STAT3 is activated through the interaction of cytokines and growth factors. Growth factors have intrinsic kinase activity, whereas the receptors of ligands have associated JAK that, when phosphorylated, acts as a platform for un-phosphorylated STAT3 to become activated. Phosphorylated STAT3 dimers (not shown in figure for simplicity) translocates to the nucleus where it up-regulates a variety of genes that can contribute to tumourigenesis. The STAT3 pathway is negatively regulated by a number of ways. SOCS3 inhibits the phosphorylation of JAK proteins and PIAS3 inhibits dimerisation of STAT3 monomers. Phosphorylated STAT3 dimers are not shown for simplicity.

Text mining of the figure suggests these Homo sapiens genes: LIF, CNTF, OSM, EGF, HGF, TGFA, SF, SOCS3, STAT3
Text mining of the figure suggests these Mus musculus genes: Lif, Cntf, Osm, Egf, Hgf, Tgfa, Socs3, Stat3
